Pathway: tetrahydrofolate interconversion
Organism: Methylorubrum extorquens (strain ATCC 14718 / DSM 1338 / JCM 2805 / NCIMB 9133 / AM1) (Methylobacterium extorquens)

Class: One-carbon metabolism

Member: Formate--tetrahydrofolate ligase, gene fhs (MexAM1_META1p0329), UniProt Q83WS0, EC 6.3.4.3
  (6S)-5,6,7,8-tetrahydrofolate + formate + ATP = (6R)-10-formyltetrahydrofolate + ADP + phosphate [RHEA:20221] PMID:14645277
Member: Serine hydroxymethyltransferase, gene glyA (MexAM1_META1p3384), UniProt P50435, EC 2.1.2.1
  (6R)-5,10-methylene-5,6,7,8-tetrahydrofolate + glycine + H2O = (6S)-5,6,7,8-tetrahydrofolate + L-serine [RHEA:15481]
  Cofactors: pyridoxal 5'-phosphate
  Location: Cytoplasm
  Function: Catalyzes the reversible interconversion of serine and glycine with tetrahydrofolate (THF) serving as the one-carbon carrier. This reaction serves as the major source of one-carbon groups required for the biosynthesis of purines, thymidylate, methionine, and other important biomolecules. Also exhibits THF-independent aldolase activity toward beta-hydroxyamino acids, producing glycine and aldehydes, via a retro-aldol mechanism.
  Evidence for the pathway: by sequence model
